Mtmr2: innate immunity interactions
Curated in InnateDB. Organism: Mus musculus.

Mtmr2 interacts with Irf8 (physical association; Mtmr2 dna). chromatin immunoprecipitation array, macrophage, ascites, PMID 21731497